RHEA:36631: D-ribulose 1,5-bisphosphate + O2 = 2-phosphoglycolate + (2R)-3-phosphoglycerate + 2 H(+) (part 2 of 3)

Left side:
- D-ribulose 1,5-bisphosphate [D-ribulose 1,5-bisphosphate(4−)]: CHEBI:57870; formula C5H8O11P2, charge -4; SMILES O=C(COP(=O)([O-])[O-])[C@H](O)[C@H](O)COP(=O)([O-])[O-]
- O2 [dioxygen]: CHEBI:15379; formula O2, charge 0; SMILES O=O
Right side:
- 2-phosphoglycolate [2-phosphonatoglycolate(3−)]: CHEBI:58033; formula C2H2O6P, charge -3; SMILES O=C([O-])COP(=O)([O-])[O-]
- (2R)-3-phosphoglycerate [3-phosphonato-D-glycerate(3−)]: CHEBI:58272; formula C3H4O7P, charge -3; SMILES O=C([O-])[C@H](O)COP(=O)([O-])[O-]
- 2 x H(+) [hydron]: CHEBI:15378; formula H, charge 1; SMILES [H+]
Reaction SMILES (left to right): O=C(COP(=O)([O-])[O-])[C@H](O)[C@H](O)COP(=O)([O-])[O-].O=O>>O=C([O-])COP(=O)([O-])[O-].O=C([O-])[C@H](O)COP(=O)([O-])[O-].[H+].[H+]
Status: approved, chemically balanced.
Cross-references: MetaCyc RXN-961; KEGG R03140

- Dechloromonas aromatica (strain RCB): cbbM, Ribulose bisphosphate carboxylase (Q479W5; by sequence model)
- Dendrophthora clavata (Columbian mistletoe): rbcL, Ribulose bisphosphate carboxylase large chain (P48699; by sequence model)
- Deppea grandiflora: rbcL, Ribulose bisphosphate carboxylase large chain (Q33406; by sequence model)
- Detonula confervacea (Marine diatom) (Lauderia confervacea): rbcL, Ribulose bisphosphate carboxylase large chain (O98945; by sequence model)
- Dianthus caryophyllus (Carnation) (Clove pink): rbcL, Ribulose bisphosphate carboxylase large chain (P48700; by sequence model)
- Dichapetalum crassifolium: rbcL, Ribulose bisphosphate carboxylase large chain (P31184; by sequence model)
- Dicksonia antarctica (Australian tree fern): rbcL, Ribulose bisphosphate carboxylase large chain (P48701; by sequence model)
- Digitalis purpurea (Common foxglove): rbcL, Ribulose bisphosphate carboxylase large chain (P28399; by sequence model)
- Dillenia indica (Elephant apple) (Dillenia speciosa): rbcL, Ribulose bisphosphate carboxylase large chain (P28400; by sequence model)
- Dionaea muscipula (Venus flytrap): rbcL, Ribulose bisphosphate carboxylase large chain (P28401; by sequence model)
- Dioscorea elephantipes (Elephant's foot yam) (Testudinaria elephantipes): rbcL, Ribulose bisphosphate carboxylase large chain (A6MML5; by sequence model)
- Draba nemorosa (Woodland whitlowgrass): rbcL, Ribulose bisphosphate carboxylase large chain (A4QL27; by sequence model)
- Drimys granadensis: rbcL, Ribulose bisphosphate carboxylase large chain (Q06GY9; by sequence model)
- Drimys winteri (Winter's bark) (Drimys chilensis): rbcL, Ribulose bisphosphate carboxylase large chain (P28402; by sequence model)
- Drosera binata (Fork-leaved sundew) (Dismophyla binata): rbcL, Ribulose bisphosphate carboxylase large chain (P28403; by sequence model)
- Drosera burmannii (Burmese sundew): rbcL, Ribulose bisphosphate carboxylase large chain (P28404; by sequence model)
- Drosera capensis (Cape sundew): rbcL, Ribulose bisphosphate carboxylase large chain (P28405; by sequence model)
- Drosera dichrosepala (Rusty sundew): rbcL, Ribulose bisphosphate carboxylase large chain (P28406; by sequence model)
- Drosera filiformis (Thread-leaved sundew): rbcL, Ribulose bisphosphate carboxylase large chain (P28407; by sequence model)
- Drosera peltata (Pale sundew): rbcL, Ribulose bisphosphate carboxylase large chain (P28409; by sequence model)
- Drosera petiolaris (Woolly sundew) (Carnivorous plant): rbcL, Ribulose bisphosphate carboxylase large chain (P28410; by sequence model)
- Drosera regia (King sundew): rbcL, Ribulose bisphosphate carboxylase large chain (P28411; by sequence model)
- Drosophyllum lusitanicum (Portuguese sundew) (Drosera lusitanica): rbcL, Ribulose bisphosphate carboxylase large chain (P28408; by sequence model)
- Drymophloeus subdistichus (Palm tree): rbcL, Ribulose bisphosphate carboxylase large chain (P28259; by sequence model)
- Dunaliella tertiolecta (Green alga): rbcL, Ribulose bisphosphate carboxylase large chain (Q2TGZ2; by sequence model)
- Ectocarpus siliculosus (Brown alga) (Conferva siliculosa): rbcL, Ribulose bisphosphate carboxylase large chain (P24313; by sequence model)
- Emiliania huxleyi (Coccolithophore) (Pontosphaera huxleyi): rbcL, Ribulose bisphosphate carboxylase large chain (Q4G3F4; by sequence model)
- Epacris sp: rbcL, Ribulose bisphosphate carboxylase large chain (P28412; by sequence model)
- Ephedra sinica (Chinese ephedra) (Ma huang): rbcL, Ribulose bisphosphate carboxylase large chain (Q37328; by sequence model)
- Ephedra tweediana (Vining horsetail): rbcL, Ribulose bisphosphate carboxylase large chain (Q32223; by sequence model)
- Equisetum arvense (Field horsetail) (Common horsetail): rbcL, Ribulose bisphosphate carboxylase large chain (P48702; by sequence model)
- Eremothamnus marlothianus: rbcL, Ribulose bisphosphate carboxylase large chain (Q33443; by sequence model)
- Eriodictyon californicum (California yerba santa) (Wigandia californica): rbcL, Ribulose bisphosphate carboxylase large chain (P28413; by sequence model)
- Erythrina crista-galli (Cockspur coral tree) (Micropteryx crista-galli): rbcL, Ribulose bisphosphate carboxylase large chain (Q33438; by sequence model)
- Eucalyptus globulus subsp. globulus (Tasmanian blue gum): rbcL, Ribulose bisphosphate carboxylase large chain (Q49KZ0; by sequence model)
- Eucommia ulmoides (Hardy rubber tree): rbcL, Ribulose bisphosphate carboxylase large chain (P28415; by sequence model)
- Eucryphia lucida (Leatherwood): rbcL, Ribulose bisphosphate carboxylase large chain (P28414; by sequence model)
- Euglena geniculata: rbcL, Ribulose bisphosphate carboxylase large chain (P48070; by sequence model)
- Euglena gracilis: rbcL, Ribulose bisphosphate carboxylase large chain (P00878; by sequence model)
- Euglena longa (Euglenophycean alga) (Astasia longa): rbcL, Ribulose bisphosphate carboxylase large chain (P26490)
- Euglena myxocylindracea: rbcL, Ribulose bisphosphate carboxylase large chain (P48072; by sequence model)
- Euglena pisciformis: rbcL, Ribulose bisphosphate carboxylase large chain (P48073; by sequence model)
- Euglena stellata: rbcL, Ribulose bisphosphate carboxylase large chain (P48074; by sequence model)
- Euglena viridis (Cercaria viridis): rbcL, Ribulose bisphosphate carboxylase large chain (P48075; by sequence model)
- Euglenaria anabaena (Microalga) (Euglena anabaena): rbcL, Ribulose bisphosphate carboxylase large chain (P48069; by sequence model)
- Euonymus maackii (Maack's spindle tree) (Euonymus hamiltonianus var. maackii): rbcL, Ribulose bisphosphate carboxylase large chain (P31186)
- Euphorbia characias (Albanian spurge): rbcL, Ribulose bisphosphate carboxylase large chain (P69567)
- Euphorbia dulcis (Sweet spurge): rbcL, Ribulose bisphosphate carboxylase large chain (P69568)
- Euphorbia esula (Leafy spurge): rbcL, Ribulose bisphosphate carboxylase large chain (P69569)
- Euryale ferox (Gorgon plant) (Prickly water lily): rbcL, Ribulose bisphosphate carboxylase large chain (Q05799)
- Exacum affine (Persian violet): rbcL, Ribulose bisphosphate carboxylase large chain (Q05989; by sequence model)
- Fagopyrum esculentum subsp. ancestrale (Wild buckwheat): rbcL, Ribulose bisphosphate carboxylase large chain (Q7GDW5; by sequence model)
- Flaveria bidentis (Coastal plain yellowtops) (Ethulia bidentis): rbcL, Ribulose bisphosphate carboxylase large chain (P19161; by sequence model)
- Flaveria pringlei: rbcL, Ribulose bisphosphate carboxylase large chain (P19162; by sequence model)
- Fouquieria splendens (Ocotillo): rbcL, Ribulose bisphosphate carboxylase large chain (Q05990; by sequence model)
- Fragaria ananassa (Strawberry) (Fragaria chiloensis x Fragaria virginiana): rbcL, Ribulose bisphosphate carboxylase large chain (P48703; by sequence model)
- Galdieria sulphuraria (Red alga): rbcL, Ribulose bisphosphate carboxylase large chain (P23755; curator inference; PMID:23112176)
- Galium album (White bedstraw): rbcL, Ribulose bisphosphate carboxylase large chain (Q32255; by sequence model)
- Galium aparine (Catchweed bedstraw) (Cleavers): rbcL, Ribulose bisphosphate carboxylase large chain (Q32256; by sequence model)
- Galium corsicum: rbcL, Ribulose bisphosphate carboxylase large chain (Q32271; by sequence model)
- Galium elongatum (Great marsh bedstraw) (Galium palustre subsp. elongatum): rbcL, Ribulose bisphosphate carboxylase large chain (Q32283; by sequence model)
- Galium lucidum: rbcL, Ribulose bisphosphate carboxylase large chain (Q32303; by sequence model)
- Galium palustre (Common marsh bedstraw) (Rubia palustris): rbcL, Ribulose bisphosphate carboxylase large chain (Q32345; by sequence model)
- Galium parisiense (Wall bedstraw): rbcL, Ribulose bisphosphate carboxylase large chain (Q32344; by sequence model)
- Galium scabrum: rbcL, Ribulose bisphosphate carboxylase large chain (Q32360; by sequence model)
- Garrya elliptica (Wavyleaf silktassel): rbcL, Ribulose bisphosphate carboxylase large chain (P28416; by sequence model)
- Gerbera jamesonii (Transvaal daisy): rbcL, Ribulose bisphosphate carboxylase large chain (P51101; by sequence model)
- Geum borisii (Avens) (Geum bulgaricum x Geum reptans): rbcL, Ribulose bisphosphate carboxylase large chain (P31188)
- Geum quellyon (Chilean avens) (Geum chiloense): rbcL, Ribulose bisphosphate carboxylase large chain (P28418; by sequence model)
- Ginkgo biloba (Ginkgo) (Maidenhair tree): rbcL, Ribulose bisphosphate carboxylase large chain (P48704; by sequence model)
- Gladiolus gueinzii (Coastal gladiolus): rbcL, Ribulose bisphosphate carboxylase large chain (P93906; by sequence model)
- Gleichenia japonica (Urajiro) (Fern): rbcL, Ribulose bisphosphate carboxylase large chain (P48705)
- Gloeobacter violaceus (strain ATCC 29082 / PCC 7421): cbbL, Ribulose bisphosphate carboxylase large chain (Q7NIM7; by sequence model)
- Gloeothece citriformis (strain PCC 7424) (Cyanothece sp. (strain PCC 7424)): cbbL, Ribulose bisphosphate carboxylase large chain (B7K7P3; by sequence model)
- Glycine max (Soybean) (Glycine hispida): rbcL, Ribulose bisphosphate carboxylase large chain (P27066)
- Glycyrrhiza echinata (Licorice): rbcL, Ribulose bisphosphate carboxylase large chain (O62970; by sequence model)
- Gnetum parvifolium (Small-leaved jointfir) (Gnetum scandens var. parvifolium): rbcL, Ribulose bisphosphate carboxylase large chain (A6BM42; by sequence model)
- Gonopterodendron arboreum (Maracaibo lignum-vitae) (Bulnesia arborea): rbcL, Ribulose bisphosphate carboxylase large chain (O19989; by sequence model)
- Gossypium barbadense (Sea Island cotton) (Hibiscus barbadensis): rbcL, Ribulose bisphosphate carboxylase large chain (A0ZZ43; by sequence model)
- Gossypium hirsutum (Upland cotton) (Gossypium mexicanum): rbcL, Ribulose bisphosphate carboxylase large chain (P14958; by sequence model)
- Gracilaria tenuistipitata var. liui (Red alga): rbcL, Ribulose bisphosphate carboxylase large chain (Q6B8P0; by sequence model)
- Guillardia theta (Cryptophyte) (Cryptomonas phi): rbcL, Ribulose bisphosphate carboxylase large chain (P14957; by sequence model)
- Guizotia abyssinica (Niger) (Ramtilla): rbcL, Ribulose bisphosphate carboxylase large chain (B2LMK1; by sequence model)
- Halesia carolina (Carolina silverbell): rbcL, Ribulose bisphosphate carboxylase large chain (O98890; by sequence model)
- Halorhodospira halophila (strain DSM 244 / SL1) (Ectothiorhodospira halophila (strain DSM 244 / SL1)): cbbL, Ribulose bisphosphate carboxylase large chain (A1WVW0; by sequence model)
- Hamamelis mollis (Chinese witch hazel): rbcL, Ribulose bisphosphate carboxylase large chain (P28419; by sequence model)
- Haptolina hirta (Plankton alga) (Chrysochromulina hirta): rbcL, Ribulose bisphosphate carboxylase large chain (P48692)
- Hedera helix (English ivy): rbcL, Ribulose bisphosphate carboxylase large chain (P28421; by sequence model)
- Heliamphora nutans (Venezuelan marsh pitcher plant): rbcL, Ribulose bisphosphate carboxylase large chain (P28422; by sequence model)
- Helianthus annuus (Common sunflower): rbcL, Ribulose bisphosphate carboxylase large chain (P45738; by sequence model)
- Hemionitis engywookii (Fendler's false cloak fern) (Argyrochosma fendleri): rbcL, Ribulose bisphosphate carboxylase large chain (Q32668; by sequence model)
- Heuchera micrantha (Alum root): rbcL, Ribulose bisphosphate carboxylase large chain (P28423; by sequence model)
- Hippocratea richardiana: rbcL, Ribulose bisphosphate carboxylase large chain (P31189; by sequence model)
- Holococcolithophora sphaeroidea (Coccolithophore) (Calyptrosphaera sphaeroidea): rbcL, Ribulose bisphosphate carboxylase large chain (P48687)
- Hordeum vulgare (Barley): rbcL, Ribulose bisphosphate carboxylase large chain (P05698; by sequence model)
- Humiria balsamifera (Tauroniro): rbcL, Ribulose bisphosphate carboxylase large chain (P28424; by sequence model)
- Huperzia lucidula (Shining clubmoss) (Lycopodium lucidulum): rbcL, Ribulose bisphosphate carboxylase large chain (Q5SCV9; by sequence model)
- Hydnophytum formicarum (Ant plant): rbcL, Ribulose bisphosphate carboxylase large chain (Q32397; by sequence model)
- Hydrogenophaga pseudoflava (Pseudomonas carboxydoflava): cbbL, Ribulose bisphosphate carboxylase large chain (Q9ZB35; by sequence model)
- Hydrogenophilus thermoluteolus (Pseudomonas hydrogenothermophila): cbbL, Ribulose bisphosphate carboxylase large chain (Q51856; by sequence model)
- Hydrogenovibrio crunogenus (strain DSM 25203 / XCL-2) (Thiomicrospira crunogena): cbbL2, Ribulose bisphosphate carboxylase large chain 2 (Q31HD9; by sequence model); cbbL1, Ribulose bisphosphate carboxylase large chain 1 (Q31IK0; by sequence model); cbbM, Ribulose bisphosphate carboxylase (Q31IK3; by sequence model)
- Hydrophyllum virginianum (Eastern waterleaf): rbcL, Ribulose bisphosphate carboxylase large chain (P28425; by sequence model)
- Hyophorbe lagenicaulis (Bottle palm): rbcL, Ribulose bisphosphate carboxylase large chain (Q9BA49; by sequence model)
- Icacina mannii: rbcL, Ribulose bisphosphate carboxylase large chain (P31190)
- Idesia polycarpa (Iigiri tree): rbcL, Ribulose bisphosphate carboxylase large chain (Q9XPR5; by sequence model)
- Ilex aquifolium (English holly): rbcL, Ribulose bisphosphate carboxylase large chain (P31191)
- Ilex ciliospinosa (Sichuan holly): rbcL, Ribulose bisphosphate carboxylase large chain (P31192)
- Ilex crenata (Japanese holly): rbcL, Ribulose bisphosphate carboxylase large chain (P28426; by sequence model)
- Ilex pernyi (Perny's holly): rbcL, Ribulose bisphosphate carboxylase large chain (Q07049)
- Illicium oligandrum (Star anise): rbcL, Ribulose bisphosphate carboxylase large chain (A6MMV2; by sequence model)
- Ipomoea purpurea (Common morning glory) (Pharbitis purpurea): rbcL, Ribulose bisphosphate carboxylase large chain (P28260; by sequence model)
- Iris ensata (Japanese iris) (Iris kaempferi): rbcL, Ribulose bisphosphate carboxylase large chain (P92306; by sequence model)
- Iris germanica (Bearded iris) (German iris): rbcL, Ribulose bisphosphate carboxylase large chain (Q37227; by sequence model)
- Isophysis tasmanica: rbcL, Ribulose bisphosphate carboxylase large chain (P92463; by sequence model)
- Jasminum nudiflorum (Winter jasmine): rbcL, Ribulose bisphosphate carboxylase large chain (Q06RC1; by sequence model)
- Jasminum simplicifolium subsp. suavissimum (Native jasmine) (Jasminum suavissimum): rbcL, Ribulose bisphosphate carboxylase large chain (P28427; by sequence model)
- Justicia odora (Water willow) (Dianthera odora): rbcL, Ribulose bisphosphate carboxylase large chain (P28428; by sequence model)
- Keteleeria davidiana (David's keteleeria) (Pseudotsuga davidiana): rbcL, Ribulose bisphosphate carboxylase large chain (P26960; by sequence model)
- Kigelia africana (Sausage tree) (Kigelia pinnata): rbcL, Ribulose bisphosphate carboxylase large chain (O98664; by sequence model)
- Kryptoperidinium triquetrum (Dinoflagellate) (Heterocapsa triquetra): rbcL, Ribulose bisphosphate carboxylase, chloroplastic (Q5ENN5)
- Lactuca sativa (Garden lettuce): rbcL, Ribulose bisphosphate carboxylase large chain (P48706; by sequence model)
- Larix occidentalis (Western larch): rbcL, Ribulose bisphosphate carboxylase large chain (P69570; by sequence model)
- Lathraea clandestina (Purple toothwort): rbcL, Ribulose bisphosphate carboxylase large chain (Q33584)
- Lavandula lanata (Woolly lavender): rbcL, Ribulose bisphosphate carboxylase large chain (Q33600; by sequence model)
- Lemna minor (Common duckweed): rbcL, Ribulose bisphosphate carboxylase large chain (A9L9A4; by sequence model)
- Lepidium virginicum (Virginia pepperweed): rbcL, Ribulose bisphosphate carboxylase large chain (A4QLB4; by sequence model)
- Ligustrum vulgare (Common privet) (Ligustrum insulare): rbcL, Ribulose bisphosphate carboxylase large chain (Q05991; by sequence model)
- Lingulaulax polyedra (Dinoflagellate) (Lingulodinium polyedra): rbcL, Ribulose 1,5-bisphosphate carboxylase, chloroplastic (Q42813)
- Liquidambar styraciflua (Sweetgum tree) (Liquidambar macrophylla): rbcL, Ribulose bisphosphate carboxylase large chain (Q01873; by sequence model)
- Liriodendron tulipifera (Tuliptree) (Tulip poplar): rbcL, Ribulose bisphosphate carboxylase large chain (P30827; by sequence model)
- Liriope muscari (Big blue lilyturf) (Liriope platyphylla): rbcL, Ribulose bisphosphate carboxylase large chain (P93913; by sequence model)
- Lobelia sp: rbcL, Ribulose bisphosphate carboxylase large chain (P28429; by sequence model)
- Lobularia maritima (Sweet alyssum) (Alyssum maritimum): rbcL, Ribulose bisphosphate carboxylase large chain (A4QLK2; by sequence model)
- Lolium perenne (Perennial ryegrass): rbcL, Ribulose bisphosphate carboxylase large chain (A8Y9H8; by sequence model)
- Lotus japonicus (Lotus corniculatus var. japonicus): rbcL, Ribulose bisphosphate carboxylase large chain (Q9BBU1; by sequence model)
- Lupinus albescens (Lupine): rbcL, Ribulose bisphosphate carboxylase large chain (P69574; by sequence model)
- Lupinus albifrons (Silver lupine): rbcL, Ribulose bisphosphate carboxylase large chain (P69573; by sequence model)
- Lupinus albus (White lupine) (Lupinus termis): rbcL, Ribulose bisphosphate carboxylase large chain (P92397; by sequence model)
- Lupinus angustifolius (Narrow-leaved blue lupine): rbcL, Ribulose bisphosphate carboxylase large chain (P69575; by sequence model)
- Lupinus arboreus (Tree lupine): rbcL, Ribulose bisphosphate carboxylase large chain (P69576; by sequence model)
- Lupinus arcticus (Arctic lupine): rbcL, Ribulose bisphosphate carboxylase large chain (P69577; by sequence model)
- Lupinus atlanticus (Lupine): rbcL, Ribulose bisphosphate carboxylase large chain (P69572; by sequence model)
- Lupinus aureonitens (Lupine): rbcL, Ribulose bisphosphate carboxylase large chain (P69578; by sequence model)
- Lupinus cosentinii (West Australian blue lupine) (Sandplain lupine): rbcL, Ribulose bisphosphate carboxylase large chain (P69579; by sequence model)
- Lupinus digitatus (Lupine): rbcL, Ribulose bisphosphate carboxylase large chain (P69580; by sequence model)
- Lupinus hispanicus (Spanish lupine): rbcL, Ribulose bisphosphate carboxylase large chain (P69581; by sequence model)
- Lupinus latifolius (Broad-leaved lupine): rbcL, Ribulose bisphosphate carboxylase large chain (P69582; by sequence model)
- Lupinus luteus (European yellow lupine): rbcL, Ribulose bisphosphate carboxylase large chain (P69583; by sequence model)
- Lupinus micranthus (Small-flowered lupine): rbcL, Ribulose bisphosphate carboxylase large chain (P69584; by sequence model)
- Lupinus microcarpus (Chick lupine): rbcL, Ribulose bisphosphate carboxylase large chain (P92406; by sequence model)
- Lupinus microcarpus var. densiflorus (Whitewhorl lupine) (Lupinus densiflorus): rbcL, Ribulose bisphosphate carboxylase large chain (P92401; by sequence model)
- Lupinus mutabilis (Pearl lupine) (Lupinus cruckshanksii): rbcL, Ribulose bisphosphate carboxylase large chain (P69585; by sequence model)
- Lupinus nanus (Sky lupine): rbcL, Ribulose bisphosphate carboxylase large chain (P92407; by sequence model)
- Lupinus nootkatensis (Nootka lupine): rbcL, Ribulose bisphosphate carboxylase large chain (P69586; by sequence model)
- Lupinus paraguariensis (Lupine): rbcL, Ribulose bisphosphate carboxylase large chain (P69587; by sequence model)
- Lupinus perennis (Sundial lupine): rbcL, Ribulose bisphosphate carboxylase large chain (P69588; by sequence model)
- Lupinus pilosus (Mountain blue lupine) (Lupinus hirsutus): rbcL, Ribulose bisphosphate carboxylase large chain (P69589; by sequence model)
- Lupinus polyphyllus (Large-leaved lupine): rbcL, Ribulose bisphosphate carboxylase large chain (P69590; by sequence model)
- Lupinus princei (Lupine): rbcL, Ribulose bisphosphate carboxylase large chain (P69591; by sequence model)
- Magnolia acuminata (Cucumber tree) (Magnolia virginiana var. acuminata): rbcL, Ribulose bisphosphate carboxylase large chain (P30732; by sequence model)
- Magnolia latahensis (Apocynophyllum latahense): rbcL, Ribulose bisphosphate carboxylase large chain (P30828)
- Magnolia liliiflora (Mulan magnolia) (Yulania liliiflora): rbcL, Ribulose bisphosphate carboxylase large chain (P31193)
- Magnolia macrophylla (Bigleaf magnolia): rbcL, Ribulose bisphosphate carboxylase large chain (P30829; by sequence model)
- Magnolia tripetala (Umbrella-tree) (Magnolia virginiana var. tripetala): rbcL, Ribulose bisphosphate carboxylase large chain (P61293; by sequence model)
- Malus domestica (Apple) (Pyrus malus): rbcL, Ribulose bisphosphate carboxylase large chain (P31194)
- Manihot esculenta (Cassava) (Jatropha manihot): rbcL, Ribulose bisphosphate carboxylase large chain (B1NWF8; by sequence model)
- Manilkara zapota (Sapodilla plum) (Achras zapota): rbcL, Ribulose bisphosphate carboxylase large chain (P28430; by sequence model)
- Marchantia polymorpha (Common liverwort) (Marchantia aquatica): rbcL, Ribulose bisphosphate carboxylase large chain (P06292)
- Matteuccia struthiopteris (European ostrich fern) (Osmunda struthiopteris): rbcL, Ribulose bisphosphate carboxylase large chain (P48707; by sequence model)
- Medicago sativa (Alfalfa): rbcL, Ribulose bisphosphate carboxylase large chain (P04991; by sequence model)
- Mercurialis annua (Annual mercury): rbcL, Ribulose bisphosphate carboxylase large chain (P31195)
- Mesostigma viride (Green alga): rbcL, Ribulose bisphosphate carboxylase large chain (Q9MUT6; by sequence model)
- Methanosarcina barkeri (strain Fusaro / DSM 804): rbcL, Ribulose bisphosphate carboxylase (Q46E16; by sequence model)
- Methanosarcina mazei (strain ATCC BAA-159 / DSM 3647 / Goe1 / Go1 / JCM 11833 / OCM 88) (Methanosarcina frisia): rbcL, Ribulose bisphosphate carboxylase (Q8PXG9; by sequence model)
- Methylacidiphilum infernorum (isolate V4) (Methylokorus infernorum (strain V4)): cbbL, Ribulose bisphosphate carboxylase large chain (B3DVG5; by sequence model)
- Methylibium petroleiphilum (strain ATCC BAA-1232 / LMG 22953 / PM1): cbbL1, Ribulose bisphosphate carboxylase large chain 1 (A2SFV1; by sequence model); cbbL2, Ribulose bisphosphate carboxylase large chain 2 (A2SJJ7; by sequence model)
- Methylococcus capsulatus (strain ATCC 33009 / NCIMB 11132 / Bath): cbbL, Ribulose bisphosphate carboxylase large chain (Q603Q7; by sequence model)
- Micranthes integrifolia (Wholeleaf saxifrage) (Saxifraga integrifolia): rbcL, Ribulose bisphosphate carboxylase large chain (P28452; by sequence model)
- Microcystis aeruginosa (strain NIES-843 / IAM M-2473): cbbL, Ribulose bisphosphate carboxylase large chain (B0JVL8; by sequence model)
- Mirabilis jalapa (Garden four-o'clock): rbcL, Ribulose bisphosphate carboxylase large chain (P25831; by sequence model)
- Mitragyna rubrostipulata (Fleroya rubrostipulata): rbcL, Ribulose bisphosphate carboxylase large chain (Q33528; by sequence model)
- Mollugo verticillata (Green carpetweed): rbcL, Ribulose bisphosphate carboxylase large chain (P25832; by sequence model)
- Monarda didyma (Scarlet bee-balm) (Oswego tea): rbcL, Ribulose bisphosphate carboxylase large chain (Q33619; by sequence model)
- Morella cerifera (Wax myrtle) (Myrica cerifera): rbcL, Ribulose bisphosphate carboxylase large chain (P28432; by sequence model)
- Moringa oleifera (Horseradish tree) (Moringa pterygosperma): rbcL, Ribulose bisphosphate carboxylase large chain (P48708; by sequence model)
- Morus alba (White mulberry): rbcL, Ribulose bisphosphate carboxylase large chain (P28431; by sequence model)
- Morus indica (Mulberry): rbcL, Ribulose bisphosphate carboxylase large chain (Q09X09; by sequence model)
- Morus rubra (Red mulberry): rbcL, Ribulose bisphosphate carboxylase large chain (Q32625; by sequence model)
- Myriopteris lanosa (Hairy lip-fern) (Cheilanthes lanosa): rbcL, Ribulose bisphosphate carboxylase large chain (Q32016; by sequence model)
- Nandina domestica (Heavenly bamboo): rbcL, Ribulose bisphosphate carboxylase large chain (O20241; by sequence model)
- Nasturtium officinale (Watercress) (Rorippa nasturtium-aquaticum): rbcL, Ribulose bisphosphate carboxylase large chain (A4QLU1; by sequence model)
- Nelsonia canescens (Blue pussyleaf) (Justicia canescens): rbcL, Ribulose bisphosphate carboxylase large chain (P28433; by sequence model)
- Nelumbo lutea (American lotus) (Nelumbo nucifera subsp. lutea): rbcL, Ribulose bisphosphate carboxylase large chain (Q05800)
- Nemopanthus mucronatus (Catberry): rbcL, Ribulose bisphosphate carboxylase large chain (P31196)
- Nepenthes alata (Winged pitcher plant) (Nepenthes copelandii): rbcL, Ribulose bisphosphate carboxylase large chain (P28434; by sequence model)
- Nephroselmis olivacea (Green alga): rbcL-A, Ribulose bisphosphate carboxylase large chain (Q9T4F2; by sequence model)
- Neurachne munroi: rbcL, Ribulose bisphosphate carboxylase large chain (P19163; by sequence model)
- Neurachne tenuifolia: rbcL, Ribulose bisphosphate carboxylase large chain (P19164; by sequence model)
- Nicandra physalodes (Apple-of-Peru) (Atropa physalodes): rbcL, Ribulose bisphosphate carboxylase large chain (Q32686; by sequence model)
- Nicotiana acuminata (Manyflower tobacco) (Petunia acuminata): rbcL, Ribulose bisphosphate carboxylase large chain (P11421; by sequence model)
- Nicotiana debneyi (Debney's tobacco): rbcL, Ribulose bisphosphate carboxylase large chain (P48709; by sequence model)
- Nicotiana otophora (Tobacco): rbcL, Ribulose bisphosphate carboxylase large chain (P11422; by sequence model)
- Nicotiana sylvestris (Wood tobacco) (South American tobacco): rbcL, Ribulose bisphosphate carboxylase large chain (Q3C1J4; by sequence model)
- Nicotiana tabacum (Common tobacco): rbcL, Ribulose bisphosphate carboxylase large chain (P00876)
- Nicotiana tomentosiformis (Tobacco): rbcL, Ribulose bisphosphate carboxylase large chain (Q33C26; by sequence model)
- Nitrobacter hamburgensis (strain DSM 10229 / NCIMB 13809 / X14): cbbL3, Ribulose bisphosphate carboxylase large chain 3 (Q1QFS0; by sequence model); cbbL2, Ribulose bisphosphate carboxylase large chain 2 (Q1QGD4; by sequence model); cbbL1, Ribulose bisphosphate carboxylase large chain 1 (Q1QH22; by sequence model)
- Nitrobacter vulgaris: cbbL, Ribulose bisphosphate carboxylase large chain (Q59613; by sequence model)
- Nitrobacter winogradskyi (Nitrobacter agilis): cbbL, Ribulose bisphosphate carboxylase large chain (Q9XD77; by sequence model)
- Nitrobacter winogradskyi (strain ATCC 25391 / DSM 10237 / CIP 104748 / NCIMB 11846 / Nb-255): cbbL2, Ribulose bisphosphate carboxylase large chain 2 (Q3SNG2; by sequence model); cbbL1, Ribulose bisphosphate carboxylase large chain 1 (Q3SR45; by sequence model)
- Nitrosococcus oceani (strain ATCC 19707 / BCRC 17464 / JCM 30415 / NCIMB 11848 / C-107): cbbL, Ribulose bisphosphate carboxylase large chain (Q3JE87; by sequence model)
- Nitrosomonas europaea (strain ATCC 19718 / CIP 103999 / KCTC 2705 / NBRC 14298): cbbL, Ribulose bisphosphate carboxylase large chain (Q82TG6; by sequence model)
- Nitrosomonas eutropha (strain DSM 101675 / C91 / Nm57): cbbL, Ribulose bisphosphate carboxylase large chain (Q0AHW1; by sequence model)
- Nitrosomonas sp. (strain ENI-11): cbbL, Ribulose bisphosphate carboxylase large chain (Q8VW94; by sequence model)
- Nitrosospira multiformis (strain ATCC 25196 / NCIMB 11849 / C 71): cbbL, Ribulose bisphosphate carboxylase large chain (Q2YB78; by sequence model)
- Nitrosospira sp. (strain 40KI): cbbL, Ribulose bisphosphate carboxylase large chain (Q93A90; by sequence model)
- Nitrosospira sp. (strain TCH716): cbbL, Ribulose bisphosphate carboxylase large chain (Q8VQ84; by sequence model)
- Nolana spathulata (Chilean bell flower) (Nolana humifusa subsp. spathulata): rbcL, Ribulose bisphosphate carboxylase large chain (Q32699; by sequence model)
- Nostoc punctiforme (strain ATCC 29133 / PCC 73102): cbbL, Ribulose bisphosphate carboxylase large chain (B2J8T2; by sequence model)
- Nostoc sp. (strain PCC 7120 / SAG 25.82 / UTEX 2576): cbbL, Ribulose bisphosphate carboxylase large chain (P00879; by sequence model)
- Notothixos subaureus (Golden mistletoe): rbcL, Ribulose bisphosphate carboxylase large chain (Q32701; by sequence model)
- Nuphar variegata (Yellow pond lily) (Nuphar lutea subsp. variegata): rbcL, Ribulose bisphosphate carboxylase large chain (Q05801)
- Nymphaea alba (White water-lily) (Castalia alba): rbcL, Ribulose bisphosphate carboxylase large chain (Q6EW71; by sequence model)
- Nymphaea odorata (White water lily): rbcL, Ribulose bisphosphate carboxylase large chain (Q05802)
- Nypa fruticans (Nypa palm): rbcL, Ribulose bisphosphate carboxylase large chain (P28261; by sequence model)
- Nyssa ogeche (Ogeechee tupelo): rbcL, Ribulose bisphosphate carboxylase large chain (P28435; by sequence model)
- Oedogonium cardiacum (Filamentous green alga): rbcL, Ribulose bisphosphate carboxylase large chain (B2X1Y2; by sequence model)
- Oenothera argillicola (Appalachian evening primrose): rbcL, Ribulose bisphosphate carboxylase large chain (B0Z4K9; by sequence model)
- Oenothera biennis (German evening primrose) (Onagra biennis): rbcL, Ribulose bisphosphate carboxylase large chain (B0Z4U3; by sequence model)
- Oenothera elata subsp. hookeri (Hooker's evening primrose) (Oenothera hookeri): rbcL, Ribulose bisphosphate carboxylase large chain (Q9MTP9; by sequence model)
- Oenothera glazioviana (Large-flowered evening primrose) (Oenothera erythrosepala): rbcL, Ribulose bisphosphate carboxylase large chain (B0Z527; by sequence model)
